Characterised fungal biosynthetic genes: rugulosin A (FunBGCs)

Organism: Talaromyces sp. YE3016

Genes, in cluster order
- rugK (QZS37291.1; 433 aa, +): transcriptional coactivator RugK

References: PMID 34432466